VAM3 (SGD:S000005632)
Organism: Saccharomyces cerevisiae S288C
Type: Gene Ontology causal activity model

Annotated activities:
- VAM3 has SNAP receptor activity [direct assay: PMID 17054985]
- VAM3 acts in autophagosome maturation [mutant phenotype: PMID 9202390]
- VAM3 acts in piecemeal microautophagy of the nucleus [mutant phenotype: PMID 18701704]
- VAM3 acts in vesicle fusion [direct assay: PMID 11001046]
- VAM3 acts in vesicle fusion with vacuole [genetic interaction: PMID 9245783]
- VAM3 acts in vacuole fusion, non-autophagic [direct assay: PMID 9685264]
- VAM3 acts in obsolete vesicle docking [genetic interaction: PMID 9245783]
Other statements:
- VAM3 (located in fungal-type vacuole membrane) [high throughput direct assay: PMID 26928762]
- VAM3 (part of SNARE complex) [direct assay: PMID 9425154]